Mrpl57 (MGI:MGI:1915090)
GO-CAM causal activity model. Organism: Mus musculus.

Annotated activities:
- Mrpl57 acts causally upstream of or within translation [direct assay: PMID 11402041]
- Mrpl57 has structural constituent of ribosome [direct assay: PMID 11402041]
Other statements:
- Mrpl57 (located in mitochondrial ribosome) [direct assay: PMID 11402041]
- Mrpl57 (located in mitochondrion) [high throughput direct assay: PMID 18614015]